# TMEM102
Organism: Homo sapiens
Identifier: Q8N9M5
Protein name: Transmembrane protein 102

Regulation collected from pathway and interaction resources:
- AR (Androgen receptor) regulates transcription of TMEM102 [HTRIdb; PMID 20610535]
- HIF1A (Hypoxia-inducible factor 1-alpha) regulates transcription of TMEM102 [HTRIdb; PMID 19828020]
- Binding partners, no direction known: YWHAG [DOMINO, HINT, HPRD, IntAct, SPIKE; PMID 15324660, 17353931, 36931259, 17145710]

Intercellular roles and location: intracellular, plasma membrane, transmembrane